TEX30 (Homo sapiens): relations recorded in Comparative Toxicogenomics Database

TEX30 is affected by (-)-epigallocatechin 3-gallate [PMID 22079256]; Dasatinib [PMID 20579391]; Enterolactone [PMID 19167446]; Gold [PMID 25523186]; Resveratrol [PMID 19167446]; acrylamide [PMID 32763439]; aflatoxin M1 [PMID 30928695]; benzene [PMID 19162166]; benzo[a]pyrene [PMID 20106945]; benzo[a]pyrene diol epoxide I [PMID 19150397, 20382639]; bisphenol A [PMID 29275510]; calcitriol [PMID 21592394]; cisplatin [PMID 27594783]; coumestrol [PMID 19167446]; cyclophosphamide [PMID 17403535]; cyclosporin A [PMID 20106945]; ivermectin [PMID 32959892]; melphalan [PMID 22363485]; methyl methanesulfonate [PMID 23649840]; methylarsonous acid [PMID 24625837]; paracetamol [PMID 21420995, 33387578]; perfluorooctane-1-sulfonic acid [PMID 27153767]; potassium chromate [PMID 22079256]; silicon dioxide [PMID 25895662]; sodium arsenite [PMID 28595984].
TEX30 is affected by sunitinib [PMID 31533062]; testosterone [PMID 21592394]; urethane [PMID 28818685]; valproic acid [PMID 25979313, 29154799]; vorinostat [PMID 27188386].